Psap PMID:27356620
Organism: Mus musculus, Homo sapiens
Type: Gene Ontology causal activity model
Gene products: GRN, Grn, PSAP, Psap

Activities:
1. activity of Psap [PMID 27356620]
   is causally upstream of or within, negative effect (-) step 2 (gene expression) [PMID 27356620]

2. gene expression
   input: Grn [PMID 27356620]

3. activity of PSAP [PMID 27356620]
   is causally upstream of or within, negative effect (-) step 4 (gene expression) [PMID 27356620]

4. gene expression
   input: GRN [PMID 27356620]

5. protein binding, enabled by PSAP [PMID 27356620]
   input: GRN [PMID 27356620]

6. protein binding, enabled by GRN [PMID 27356620]
   input: PSAP [PMID 27356620]
Other statements:
- GRN
- Grn
- Grn (located in extracellular region) [PMID 27356620]
- PSAP
- Psap
- gene expression
- molecular_function